Type: protein
Organism: Homo sapiens

Curated causal relations that act on it:
Ub:E2 (complex: E2 conjugating enzyme, Ubiquitin) up-regulates the activity of [this protein] by ubiquitination.
  Evidence (PMID 34199813; Homo sapiens): The ubiquitination process is mediated sequentially by three classes of enzymes consisting of a Ub-activating enzyme E1, a Ub-conjugating enzyme E2, and a Ub ligase E3. Ub is first activated by E1 in an adenosine 5′-triphosphate (ATP)-dependent manner t

Regulated entity: MEX3D
Identifier: Q86XN8
Protein name: RNA-binding protein MEX3D